Organism: Mus musculus
Source: TRRUST v2
Content: regulatory links found by sentence-based text mining and checked by hand

Repressed targets (1):
- Otx2 (orthodenticle homeobox 2): PMID 22566684

Targets, direction not stated (1):
- Epha4 (Eph receptor A4): PMID 22243746

Transcription factor: Pou3f4 (POU domain, class 3, transcription factor 4)
